Pathway figure: Structural basis of NMDAR and its dual ionotropic and non-ionotropic signaling pathways in bidirectional synaptic plasticity
Paper: NMDA Receptor Mediated Mechanisms in the Post-Stroke Brain: From Physiology to Pathology. Han Gong, et al. Biomolecules. 2026 Jun;16(6). PMC13296956, F1
Automatic matches of the figure's words to Homo sapiens gene names (unchecked): ATD, ATM, DTD2, GRIN1, TTN, CTD, DLG4, CAMK2G, SYNGAP1, CFL1, CFL2, DSTN, ACTA1, ACTA2, ACTB, ACTC1, ACTG1, ACTG2

Caption: Structural basis of NMDAR and its dual ionotropic and non-ionotropic signaling pathways in bidirectional synaptic plasticity. The NMDAR is a heterotetramer primarily composed of GluN1 and GluN2 subunits. The upper right illustrates its 3D architecture (ATD, LBD, and TMD). Activation of the receptor requires the concurrent binding of glutamate and a co-agonist (D-serine or glycine) to the LBD. (Left): Classical ionotropic Ca2+-dependent signaling. Receptor opening allows Ca2+ influx, which binds to CaM and activates CaMKII. Activated CaMKII forms a complex with GluN2B and PSD-95, promoting the recruitment of AMPARs to the postsynaptic membrane. This cascade induces structural stabilization, synaptic strengthening, and ultimately LTP. (Right): Non-ionotropic signaling. Independent of ion flux, ligand binding induces conformational changes that trigger the SynGAP/p38-MAPK/cofilin signaling cascade, leading to F-actin remodeling. This pathway mediates spine shrinkage, structural weakening, and LTD
